Carnosine metabolism of glial cells
Organism: Homo sapiens. WikiPathways WP5313.
Classified as: glial cell; classic metabolic pathway

This pathway shows the synthesis and degradation of Carnosine as well as the distribution within glial cells in the brain. 
The synthesis pathway starts at two different locations, with beta-alanine being transported from the liver and l-histidine being transported from the intestines, since it needs to be ingested. As can be seen, various transports bring these two amino acids across the blood brain barrier and into the oligodendrocyte where the actual synthesis of carnosine happens by CARNS1. The degradation of carnosine also occurs within the oligodendrocyte by CN1 and CN2. 
The oligdendrocytes are the only glial cells in the brain which produce carnosine, but all of them use it, so distribution to other glial cells is necessary. The transport to microglia is done by SLC14A2 and 4, while transport to astrocytes only requires SLC14A2.
Carnosine also has an impact on the glutamate transporter of the astrocyte, which is SLC1A2, also known as GLT-1. Carnosine stimulates the transporter, which brings more glutamate and sodium into the cell. The sodium concentration within the cell will be increased, leading to a higher activity of the ATPase. This generates more ADP, which can be used within glycolysis. This then builds a connected to the lactate shuttle which occurs between the astrocyte and neurons, in which the astrocyte produces lactate from pyruvate to give the neurons additional energy support.

How the pathway is wired (the order is not curated; it follows the arrows of the diagram):
1. L-histidine -- L-histidine (catalysed by SLC7A5, SLC15A2)
2. L-histidine is converted to L-carnosine (catalysed by CARNS1)
3. L-carnosine stimulates [Carnosine degradation] (catalysed by (CN1, CN2))
4. L-carnosine -- Carnosine (catalysed by (SLC15A2, SLC15A4))
5. L-carnosine stimulates SLC1A2/GLT-1
6. L-carnosine -- Carnosine (catalysed by SLC15A2)
7. BETA-ALANINE -- BETA-ALANINE (catalysed by SLC15A2, SLC6A6, SLC7A5)
8. BETA-ALANINE is converted to L-carnosine (catalysed by CARNS1)
9. ATP leads to ADP
10. Na⁺ -- Na⁺
11. ADP stimulates [Glycolysis]
12. [Glycolysis] leads to lactate
13. lactate stimulates [Lactate Shuttle]
14. K⁺ -- K⁺

Also drawn, without a connecting line: ATPase

Members (5): CARNS1, SLC7A5, SLC6A6, SLC15A2, SLC15A4

Compounds: ATP (CHEBI:30616), lactate (CHEBI:24996), Carnosine (CHEBI:15727), L-histidine (CHEBI:15971), BETA-ALANINE (CHEBI:16958), ADP (CHEBI:456216), K⁺ (CHEBI:29103), Na⁺ (CHEBI:29101), glutamate (CHEBI:14321), L-carnosine (CHEBI:15727)

Linked pathways: Glycolysis; Lactate Shuttle; Carnosine degradation
Diagram labels: Uracil and Thymine degradation; Liver; Intestines; Blood Brain Barrier; Oligodendrocyte; Astrocyte; Macrophages & Microglia
Notes on components:
- SLC1A2/GLT-1: GLT-1 is the name used in mouse and rat studies, and SLC1A2 in humans, however neither can be found in the database.
Literature for components:
- CARNS1: PMID 30593839
- SLC7A5: PMID 33071801
- SLC6A6: PMID 23773890
- SLC1A2/GLT-1: PMID 27040711
References:
- Caruso G et al. (2019) Pivotal role of carnosine in the modulation of brain cells activity: Multimodal mechanism of action and therapeutic potential in neurodegenerative disorders. Prog Neurobiol. PMID 30593839
- Ouyang L et al. (2016) Carnosine decreased neuronal cell death through targeting glutamate system and astrocyte mitochondrial bioenergetics in cultured neuron/astrocyte exposed to OGD/recovery. Brain Res Bull. PMID 27040711
- Jukić I et al. (2021) Carnosine, Small but Mighty-Prospect of Use as Functional Ingredient for Functional Food Formulation. Antioxidants (Basel). PMID 34203479
- Zaragozá R (2020) Transport of Amino Acids Across the Blood-Brain Barrier. Front Physiol. PMID 33071801
- Usui T et al. (2013) Β-alanine and l-histidine transport across the inner blood-retinal barrier: potential involvement in L-carnosine supply. Exp Eye Res. PMID 23773890
- Schön M et al. (2019) The Potential of Carnosine in Brain-Related Disorders: A Comprehensive Review of Current Evidence. Nutrients. PMID 31141890
- Boldyrev AA et al. (2013) Physiology and pathophysiology of carnosine. Physiol Rev. PMID 24137022
- Solana-Manrique C et al. (2022) Antioxidant and Neuroprotective Effects of Carnosine: Therapeutic Implications in Neurodegenerative Diseases. Antioxidants (Basel). PMID 35624713